# integrator complex subunit 2
KEGG ortholog K13139
Symbol: INTS2

Genes in model organisms:
- Homo sapiens (human): INTS2
- Mus musculus (house mouse): Ints2
- Drosophila melanogaster (fruit fly): IntS2
- Caenorhabditis elegans (nematode): ints-2
- Rattus norvegicus (rat): Ints2
